Regulated entity: NOX5
Type: protein
Organism: Homo sapiens
Identifier: Q96PH1
Protein name: NADPH oxidase 5

Curated causal relations that act on it:
ABL1 (Tyrosine-protein kinase ABL1) up-regulates the activity of NOX5 by phosphorylation.
  Evidence (PMID 32792487; Homo sapiens): As shown in Fig. xref and c, c-Abl-phosphorylated NOX5 was mostly inhibited when c-Abl plasmid co-transfected with NOX5 Y476/Y478F mutant, then the NOX5 Y487F mutant, but not with NOX5 Y519F mutant. Collectively, these results indicate that Pyk2 may act as a scaffolding protein for c-Abl stimulation of NOX5 activity in Pyk2 and NOX5 complex, and c-Abl-enhanced NOX5 activity is mainly dependent on phosphorylation of NOX5 Tyr 476/478 sites.

CAMK2A (Calcium/calmodulin-dependent protein kinase type II subunit alpha) up-regulates the activity of NOX5 by phosphorylation at Ser521 (WTNRLYEsFKASDPL).
  Evidence (PMID 21642394; in vitro): In vitro phosphorylation assays revealed that CAMKII can directly phosphorylate Nox5 on Thr494 and Ser498 as detected by phosphorylation state-specific antibodies. Mass spectrometry (MS) analysis revealed the phosphorylation of additional, novel sites at Ser475, Ser502, and Ser675. Of these phosphorylation sites, mutation of only Ser475 to alanine prevented CAMKII-induced increases in Nox5 activity. Together, these results suggest that CAMKII can positively regulate Nox5 activity via the phosphorylation of Ser475.

MAPK1 (Mitogen-activated protein kinase 1) up-regulates NOX5 by phosphorylation at Ser544 (RSVTMRKsQRSSKGS).
  Evidence (PMID 21297032; Homo sapiens; The effect has been demonstrated using Q96PH1-4): These results suggest that the mek/erk1/2 pathway is necessary but not sufficient to regulate the pma-dependent activation of nox5.

PRKCA (Protein kinase C alpha type) up-regulates NOX5 by phosphorylation at Ser544 (RSVTMRKsQRSSKGS), Thr540 (KRLSRSVtMRKSQRS), Ser536 (GRGSKRLsRSVTMRK).
  Evidence (PMID 24505490; Homo sapiens): A constitutively active form of pkc? Robustly increased basal and pma-stimulated nox5 activity and promoted the phosphorylation of nox5 on ser490, thr494, and ser498.

CAMK2A (Calcium/calmodulin-dependent protein kinase type II subunit alpha) acts, with unknown effect, on NOX5 by phosphorylation at Ser547 (TMRKSQRsSKGSEIL), Thr540 (KRLSRSVtMRKSQRS), Ser548 (MRKSQRSsKGSEILL), Ser544 (RSVTMRKsQRSSKGS).
  Evidence (PMID 21642394; in vitro): In vitro phosphorylation assays revealed that CAMKII can directly phosphorylate Nox5 on Thr494 and Ser498 as detected by phosphorylation state-specific antibodies. Mass spectrometry (MS) analysis revealed the phosphorylation of additional, novel sites at Ser475, Ser502, and Ser675. Of these phosphorylation sites, mutation of only Ser475 to alanine prevented CAMKII-induced increases in Nox5 activity. Together, these results suggest that CAMKII can positively regulate Nox5 activity via the phosphorylation of Ser475.